EC 1.1.1.1: alcohol dehydrogenase (BRENDA) (part 23 of 39)

KM (continued):
- 294.23 mM for methanol (pH 7.5, 23°C); Geobacillus stearothermophilus [Guo 2019]
- 3 mM for Butanal (isoenzyme ADH-1, pH 7.5); Rattus norvegicus [Julia 1987]
- 3.01 mM for butan-1-ol; Drosophila simulans [Juan 1981]
- 3.04 mM for methanol (33°C, pH 8); Corynebacterium glutamicum R [Kotrbova-Kozak 2007]
- 3.09 mM for 1-propanol; Methylorubrum extorquens [Koutsompogeras 2006]
- 3.1 mM for 1-Pentanol (isoenzyme ADH-1, pH 10.0); Rattus norvegicus [Julia 1987]
- 3.1 mM for benzyl alcohol (mutant W49F/W167Y, 30°C, pH not specified in the publication); Geobacillus stearothermophilus [Meadows 2014]
- 3.1 mM for ethanol (at pH 9.0 in bis-Tris propane buffer); Euglena gracilis [Palma-Gutierrez 2008]
- 3.2 mM for ethanol (at pH 7.0 and 25°C); Euglena gracilis [Palma-Gutierrez 2008]
- 3.2 mM for ethanol (isoenzyme gamma1,gamma1); Homo sapiens [Bosron 1983]
- 3.3 mM for (2E)-but-2-enal (pH 6.5, 65°C); Yokenella sp. [Ying 2014]
- 3.3 mM for 3-Methoxybenzyl alcohol (carboxymethylated enzyme, at 55°C); Saccharolobus solfataricus [Raia 1996]
- 3.31 mM for butan-1-ol; Drosophila melanogaster [Juan 1981]
- 3.33 mM for ethanol (pH 7.5); Oryctolagus cuniculus [Hoshino 1985]
- 3.33 mM for propan-2-ol; Drosophila simulans [Juan 1981]
- 3.4 mM for acetaldehyde (isoenzyme beta3,beta3, 0.1 M sodium phospahte buffer, pH 7.5, 25°C); Homo sapiens [Burnell 1989]
- 3.4 mM for p-Methoxybenzaldehyde (in the presence of 0.1 mM NADH, in 83 mM potassium phosphate, 40 mM KCl, and 0.25 mM EDTA buffer, pH 7.3, at 30°C); Saccharomyces pastorianus [Pal 2009]
- 3.4 mM for R-(+)-1-phenylethanol; Scaptodrosophila lebanonensis [Winberg 1986]
- 3.42 mM for 2-propanol; Methylorubrum extorquens [Koutsompogeras 2006]
- 3.42 mM for propan-2-ol; Drosophila melanogaster [Juan 1981]
- 3.5 mM for ethanol (isoenzyme III from leaf); Hordeum vulgare [Mayne 1985]
- 3.5 mM for octanal (isoenzyme ADH-1, pH 7.5); Rattus norvegicus [Julia 1987]
- 3.54 mM for 1-propanol; Fragaria x ananassa [Koutsompogeras 2006]
- 3.6 mM for ethanol (isozyme ADH4, at 21-23°C); Homo sapiens [Kollock 2008]
- 3.68 mM for cyclohexanone (in 200 mM bicine, pH 6.0, at 60°C); Thermus sp. [Hoellrigl 2008]
- 3.8 mM for 4-amino-1-butanol (pH 11.0, 25°C, recombinant enzyme); Equus caballus [Huang 2018]
- 3.8 mM for benzyl alcohol (mutant enzyme W95L/N249Y, in 0.1 M glycine-NaOH buffer (pH 10.5), at 65°C); Saccharolobus solfataricus [Pennacchio 2009]
- 3.8 mM for S-(-)-cis-bicyclo(2.2.1)-heptanol; Scaptodrosophila lebanonensis [Winberg 1986]
- 3.9 mM for S-(-)-1-phenylethanol; Scaptodrosophila lebanonensis [Winberg 1986]
- 30 mM for ethanol (33°C); Brassica napus [Stiborova 1979]
- 30 mM for NAD+ (isoenzyme II from leaf); Hordeum vulgare [Mayne 1985]
- 30.2 mM for acetoin (pH 6.0, 70°C); Thermococcus kodakarensis [Wu 2013]
- 31 mM for ethanol (pH 11.0, temperature not specified in the publication); Haloferax volcanii [Timpson 2012]
- 31 mM for NAD+ (isoenzyme III from leaf); Hordeum vulgare [Mayne 1985]
- 31.1 mM for NADH; Oryza sativa [Tong 1988]
- 31.7 mM for (R)-2-pentanol; Equus caballus [Adolph 1991]
- 310 mM for 2-deoxy-D-ribose (0.1 M glycine-NaOH buffer, pH 10.0, 25°C); Homo sapiens [Ditlow 1984]
- 320 mM for Cyclohexanol (isoenzyme TT-ADH); Mesocricetus auratus [Keung 1996]
- 33 mM for benzaldehyde (isozyme ADH1, in the presence of 0.25 mM NADH, in 83 mM potassium phosphate, 40 mM KCl, and 0.25 mM EDTA buffer, pH 7.3, at 30°C); Saccharomyces cerevisiae [Pal 2009]
- 33 mM for ethanol (isozyme ADH2, at 21-23°C); Homo sapiens [Kollock 2008]
- 33 mM for NADP+ (pH 8.8, 45°C, mutant enzyme G211InsG); Pyrococcus furiosus [Solanki 2017]
- 34 mM for acetaldehyde (wild-type, 60°C, pH 6.0, presence of 0.1 mM Zn2+); Parageobacillus thermoglucosidasius [Extance 2013]
- 34 mM for benzyl alcohol (isozyme ADH1, in the presence of 2 mM NAD+, in 83 mM potassium phosphate, 40 mM KCl, and 0.25 mM EDTA buffer, pH 7.3, at 30°C); Saccharomyces cerevisiae [Pal 2009]
- 34.9 mM for 4-amino-1-butanol (pH 7.0, 25°C, recombinant enzyme); Equus caballus [Huang 2018]
- 340 mM for ethanol (isoenzyme ADH-1, pH 10.0); Rattus norvegicus [Julia 1987]
- 35 mM for methylglyoxal; Petroselinum crispum [Liang 1990]
- 35.1 mM for n-butanol (33°C, pH 8); Corynebacterium glutamicum R [Kotrbova-Kozak 2007]
- 350 mM for D-sorbitol (at pH 7.9 and 25°C); Sphingomonas sp. A1 [Beer 2018]
- 36 mM for ethanol (isoenzyme beta3,beta3, 0.1 M sodium phospahte buffer, pH 7.5, 25°C); Homo sapiens [Burnell 1989]
- 360 mM for NADP+ (pH 8.8, 45°C, mutant enzyme G211InsA); Pyrococcus furiosus [Solanki 2017]
- 37.4 mM for (R)-2-butanol (mutant enzyme W95L/N249Y, in 0.1 M glycine-NaOH buffer (pH 10.5), at 65°C); Saccharolobus solfataricus [Pennacchio 2009]
- 37.55 mM for phenylglyoxylic acid (enzyme covalently immobilized to magnetic Fe3O4 nanoparticles via glutaraldehyde); Saccharomyces cerevisiae [Li 2008]
- 37.65 mM for formaldehyde (pH 7.0, 30°C); Saccharomyces cerevisiae [Wang 2017]
- 39 mM for ethanol (pH 7.5, 25°C, Cu-ADH); Saccharomyces cerevisiae [Vanni 2002]
- 39.7 mM for ethanol (pH 7.0, temperature not specified in the publication); Kluyveromyces marxianus [Liang 2014]
- 39.8 mM for 1-propanol (pH 7.5, 23°C); Geobacillus stearothermophilus [Guo 2019]
- 4 mM for acetaldehyde (pH 7.0, temperature not specified in the publication); Kluyveromyces marxianus [Liang 2014]
- 4 mM for ethanol (pyrazole-insensitive enzyme, pH 7.5); Saimiri sciureus [Dafeldecker 1981a]
- 4 mM for ethanol (wild-type enzyme Adh1); Equus caballus [Weinhold 1995]
- 4 mM for NAD+ (mutant enzyme W95L, in 0.1 M glycine-NaOH buffer (pH 10.5), at 65°C); Saccharolobus solfataricus [Pennacchio 2009]
- 4.1 mM for pentan-1-ol; Scaptodrosophila lebanonensis [Winberg 1986]
- 4.16 mM for propan-2-ol; Drosophila virilis [Juan 1981]
- 4.2 mM for (S)-(+)-1-indanol (65°C); Thermus thermophilus [Pennacchio 2008]
- 4.2 mM for (S)-(+)-alpha-tetraol (65°C); Thermus thermophilus [Pennacchio 2008]
- 4.2 mM for (S)-1-indanol (pH 10.5, 65°C); Thermus thermophilus [Pennacchio 2008]
- 4.2 mM for (S)-alpha-tetralol (pH 10.5, 65°C); Thermus thermophilus [Pennacchio 2008]
- 4.2 mM for benzyl alcohol (mutant V260A, 30°C, pH not specified in the publication); Geobacillus stearothermophilus [Meadows 2014]
- 4.2 mM for cis-decahydro-1-naphthol (65°C, pH 8.0); Sulfolobus acidocaldarius [Pennacchio 2010a]
- 4.2 mM for ethanol (isoenzyme alpha,alpha); Homo sapiens [Yin 1984, Bosron 1983]
- 4.2 mM for ethyl benzoylformate (65°C, pH 5.0); Sulfolobus acidocaldarius [Pennacchio 2013a]
- 4.24 mM for Butanal (33°C, pH 7); Corynebacterium glutamicum R [Kotrbova-Kozak 2007]
- 4.3 mM for acetaldehyde (isoenzyme alpha,alpha); Homo sapiens [Yin 1984]
- 4.4 mM for 3-Methoxybenzaldehyde (65°C); Thermus thermophilus [Pennacchio 2008]
- 4.4 mM for 4-methoxybenzaldehyde (pH 6.0, 65°C); Thermus thermophilus [Pennacchio 2008]
- 4.46 mM for formaldehyde; Methylorubrum extorquens [Koutsompogeras 2006]
- 4.5 mM for Cyclohexanol (mutant enzyme W95L/N249Y, in 0.1 M glycine-NaOH buffer (pH 10.5), at 65°C); Saccharolobus solfataricus [Pennacchio 2009]
- 4.58 mM for cinnamyl alcohol (wilde-type enzyme ADh1); Equus caballus [Weinhold 1995]
- 4.6 mM for ethanol (wild type enzyme, in 0.1 M glycine-NaOH buffer (pH 10.5), at 65°C); Saccharolobus solfataricus [Pennacchio 2009]
- 4.68 mM for ethanol; Meyerozyma guilliermondii [Indrati 1992]
- 4.71 mM for acetaldehyde (pH 8, 60°C); Geobacillus thermodenitrificans [Liu 2009]
- 4.8 mM for ethanol (enzyme form ADH I); Zymomonas mobilis [Kinoshita 1985]
- 40 mM for ethanol; Equus caballus [Ryzewski 1977]
- 40 mM for NAD+ (enzyme from liver); Oncorhynchus mykiss [Bauermeister 1978]
- 41 mM for ethanol (in presence of 15 mM SDS); Saccharomyces cerevisiae [Abuin 2008]
- 41.3 mM for ethanol (43°C); Brassica napus [Stiborova 1979]
- 41.4 mM for propanal (pH 7.0, 30°C); Saccharomyces cerevisiae [Wang 2017]
- 42 mM for ethanol (pH 7.0); Equus caballus [Pietruszko 1982]
- 42.74 mM for furfural (pH 7.0, 30°C); Saccharomyces cerevisiae [Wang 2017]
- 43.9 mM for Propanol (mutant enzyme W54L); Equus caballus [Weinhold 1995]
- 460 mM for ethanol (pH 7.0, 30°C); Citrobacter sp., Citrobacter sp. S-77 [Tsuji 2016a, Tsuji 2016b]
- 47.3 mM for ethanol; Oryza sativa [Tong 1988]
- 49 mM for benzyl alcohol (isozyme ADH2, in the presence of 2 mM NAD+, in 83 mM potassium phosphate, 40 mM KCl, and 0.25 mM EDTA buffer, pH 7.3, at 30°C); Saccharomyces cerevisiae [Pal 2009]
- 49.5 mM for ethanol (pH 7.0, temperature not specified in the publication); Kluyveromyces marxianus [Liang 2014]
- 5 mM for 1-phenyl-1,2-propanedione (65°C, pH 5.0); Sulfolobus acidocaldarius [Pennacchio 2013a]
- 5 mM for 3-hydroxy-2-butanone (45°C, pH 6.1, cosubstrate: NADPH, mutant enzyme K249G/H255R); Pyrococcus furiosus [Campbell 2010]
- 5 mM for ethanol (pyrazole-insensitive enzyme, pH 10.0); Saimiri sciureus [Dafeldecker 1981a]
- 5 mM for methanol; Alligator mississippiensis [Persson 1993]
- 5.01 mM for 2-Hexanone (pH 8.0, 60°C); Aeropyrum pernix [Hirakawa 2004]
- 5.1 mM for 1-Indanol (65°C); Thermus thermophilus [Pennacchio 2008]
- 5.1 mM for cycloheptanol (65°C, pH 10.5); Sulfolobus acidocaldarius [Pennacchio 2013a]
- 5.1 mM for ethanol (pH 10.5, 25°C); Arabidopsis thaliana [Cheng 2013]
- 5.11 mM for ethanol; Geobacillus stearothermophilus [Shim 2003]
- 5.15 mM for 2-Pentanone (pH 8.0, 60°C); Aeropyrum pernix [Hirakawa 2004]
- 5.2 mM for Cyclohexanol (enzyme form ADH-3); Coturnix coturnix [Nussrallah 1989]
- 5.22 mM for ethanol; Drosophila simulans [Juan 1981]
- 5.3 mM for alpha-tetralol (65°C); Thermus thermophilus [Pennacchio 2008]
- 5.3 mM for ethyl benzoylformate (65°C, pH 5.5); Sulfolobus acidocaldarius [Pennacchio 2010a]
- 5.3 mM for ethyl pyruvate (pH 6.5, 50°C, recombinant enzyme); Carboxydothermus hydrogenoformans [Zhou 2013]
- 5.38 mM for ethanol; Methylorubrum extorquens [Koutsompogeras 2006]
- 5.4 mM for benzyl alcohol (mutant Y25A/W49F/W167Y/V260A, 30°C, pH not specified in the publication); Geobacillus stearothermophilus [Meadows 2014]
- 5.43 mM for benzyl alcohol (pH 8.0, 60°C); Aeropyrum pernix [Hirakawa 2004]
- 5.5 mM for 2,3-Butanediol (pH 8.8, 45°C, mutant enzyme G211InsC, cofactor: NADP+); Pyrococcus furiosus [Solanki 2017]
- 5.65 mM for butan-1-ol (cosubstrate NAD+, pH 7.0, 30°C); Mycobacterium sp. [Takeda 2014]
- 5.7 mM for ethanol (20°C, pH 9.0); Saccharomyces cerevisiae [Kazuoka 2007]
- 5.7 mM for ethanol (in 100 mM Tris-HCl, at pH 5.0 and 75°C); Thermoplasma acidophilum [Marino-Marmolejo 2009]
- 5.8 mM for alpha-tetralone (65°C); Thermus thermophilus [Pennacchio 2008]
- 5.8 mM for alpha-tetralone (pH 10.5, 65°C); Thermus thermophilus [Pennacchio 2008]
- 5.9 mM for 1-phenyl-1,2-propandione (pH 10.5, 65°C); Thermus thermophilus [Pennacchio 2008]
- 5.9 mM for 1-phenyl-1,2-propanedione (65°C); Thermus thermophilus [Pennacchio 2008]
- 5.9 mM for p-Methoxybenzaldehyde (isozyme ADH2, in the presence of 0.1 mM NADH, in 83 mM potassium phosphate, 40 mM KCl, and 0.25 mM EDTA buffer, pH 7.3, at 30°C); Saccharomyces cerevisiae [Pal 2009]
- 50 mM for ethanol (in presence of 50 mM SDS); Saccharomyces cerevisiae [Abuin 2008]
- 50 mM for ethylene glycol (isoenzyme alpha,gamma1); Homo sapiens [Wagner 1983]
- 50 mM for formaldehyde; Megalodesulfovibrio gigas [Hensgens 1993]
- 50 mM for NAD+ (Km above 50 mM, mutant enzyme W95L/N249Y, in 0.1 M glycine-NaOH buffer (pH 10.5), at 65°C); Saccharolobus solfataricus [Pennacchio 2009]
- 5000 mM for ethanol (isoenzyme ADH-1, pH 7.5); Rattus norvegicus [Julia 1987]
- 51.7 mM for NAD+; Oryza sativa [Tong 1988]
- 53 mM for 2-propanol (carboxymethylated enzyme, at 55°C); Saccharolobus solfataricus [Raia 1996]
- 53 mM for ethanol (pH 7.5, 25°C, native Zn-ADH); Saccharomyces cerevisiae [Vanni 2002]
- 53.8 mM for 4-Methyl-1-pentanol (wilde-type enzyme ADh1); Equus caballus [Weinhold 1995]
- 53.9 mM for butanol (wilde-type enzyme ADh1); Equus caballus [Weinhold 1995]
- 550 mM for NAD+ (reduction of propan-2-ol); Aspergillus nidulans [Creaser 1985]
- 56.2 mM for Pentanol (wilde-type enzyme ADh1); Equus caballus [Weinhold 1995]
- 560 mM for 2-propanol (0.1 M glycine-NaOH buffer, pH 10.0, 25°C); Homo sapiens [Ditlow 1984]
- 568.84 mM for tert-butanol (pH 7.5, 23°C); Geobacillus stearothermophilus [Guo 2019]
- 57.5 mM for 2-propanol (25°C, pH 7.0); Leifsonia sp. [Inoue 2005]
- 57.8 mM for 2-propanol (pH 7.7, 60°C); Geobacillus stearothermophilus [Pennacchio 2013b]
- 6 mM for acetaldehyde; Equus caballus [Pietruszko 1982, Ryzewski 1977]
- 6 mM for benzyl alcohol (mutant W49F/W87F, 30°C, pH not specified in the publication); Geobacillus stearothermophilus [Meadows 2014]
- 6 mM for D-talonate (at pH 7.9 and 25°C); Sphingomonas sp. A1 [Beer 2018]
- 6 mM for ethanol; Scaptodrosophila lebanonensis [Winberg 1986]
- 6.2 mM for ethanol; Scaptodrosophila lebanonensis [Winberg 1986]
- 6.3 mM for 2,2,2-trifluoroacetophenone (65°C, pH 5.0); Sulfolobus acidocaldarius [Pennacchio 2013a]
- 6.4 mM for (S)-1-indanol (65°C, pH 8.0); Sulfolobus acidocaldarius [Pennacchio 2010a]
- 6.4 mM for (S)-1-indanol (pH 8.0, 65°C); Sulfolobus acidocaldarius [Pennacchio 2010a]
- 6.4 mM for NADH (isoenzyme beta1,beta1, 0.1 M sodium phosphate buffer, pH 7.5, at 25 °C); Homo sapiens [Burnell 1989]
- 6.44 mM for ethanol; Drosophila virilis [Juan 1981]
- 6.5 mM for 1-propanol (mutant enzyme W95L/N249Y, in 0.1 M glycine-NaOH buffer (pH 10.5), at 65°C); Saccharolobus solfataricus [Pennacchio 2009]
- 6.5 mM for acetoin (reduction reaction, pH 6.1, 70°C); Pyrococcus furiosus [Machielsen 2006]
- 6.5 mM for Hexanol (mutant enzyme W54L); Equus caballus [Weinhold 1995]
- 6.5 mM for methyl benzoylformate (65°C, pH 5.5); Sulfolobus acidocaldarius [Pennacchio 2010a]
- 6.6 mM for acetone; Saccharolobus solfataricus [Rella 1987]
- 6.6 mM for heptan-4-ol; Scaptodrosophila lebanonensis [Winberg 1986]
- 6.66 mM for ethanol; Fragaria x ananassa [Koutsompogeras 2006]
- 6.7 mM for 3-hydroxy-2-butanone (45°C, pH 6.1, cosubstrate: NADPH, wild-type enzyme); Pyrococcus furiosus [Campbell 2010]
- 6.7 mM for 4-Methyl-1-pentanol (mutant enzyme W54L); Equus caballus [Weinhold 1995]
- 6.71 mM for 6-amino-1-hexanol (pH 9.0, 25°C, recombinant enzyme); Equus caballus [Huang 2018]
- 6.8 mM for benzyl alcohol (wild-type, 30°C, pH not specified in the publication); Geobacillus stearothermophilus [Meadows 2014]
- 6.8 mM for ethanol (33°C, pH 8); Corynebacterium glutamicum R [Kotrbova-Kozak 2007]
- 6.9 mM for benzyl alcohol (wild-type, pH 7.0, 30°C); Geobacillus stearothermophilus [Nagel 2013]
- 6.9 mM for p-methoxybenzyl alcohol (isozyme ADH2, in the presence of 2 mM NAD+, in 83 mM potassium phosphate, 40 mM KCl, and 0.25 mM EDTA buffer, pH 7.3, at 30°C); Saccharomyces cerevisiae [Pal 2009]
- 60 mM for 2-Buten-1-ol (isoenzyme ADH-2, pH 10.0); Rattus norvegicus [Julia 1987]
- 60 mM for NAD+ (enzyme from caecum); Oncorhynchus mykiss [Bauermeister 1978]
- 61 mM for 4-methoxybenzyl alcohol (65°C); Thermus thermophilus [Pennacchio 2008]
- 61 mM for 4-methoxybenzyl alcohol (pH 10.5, 65°C); Thermus thermophilus [Pennacchio 2008]
- 61.3 mM for 2,3-Butanediol (pH 9.0, 70°C); Thermococcus kodakarensis [Wu 2013]
- 64 mM for ethanol; Sporotrichum pulverulentum [Rudge 1986]
- 64 mM for propan-2-ol; Sporotrichum pulverulentum [Rudge 1986]
- 66 mM for 3-methylcyclohexanone (65°C, pH 5.5); Sulfolobus acidocaldarius [Pennacchio 2010a]
- 66 mM for ethanol (mutant enzyme W95L/N249Y, in 0.1 M glycine-NaOH buffer (pH 10.5), at 65°C); Saccharolobus solfataricus [Pennacchio 2009]
- 66 mM for NADP+ (pH 8.8, 45°C, mutant enzyme G211InsS); Pyrococcus furiosus [Solanki 2017]
- 690 mM for 2,3-Butanediol (45°C, pH 8.8, cosubstrate: NAD+, mutant enzyme K249G/H255R); Pyrococcus furiosus [Campbell 2010]
- 7 mM for ethanol (pH 10.0); Equus caballus [Pietruszko 1982]
- 7.05 mM for acetaldehyde; Oryza sativa [Tong 1988]
- 7.2 mM for benzyl alcohol (mutant Y25A, pH 7.0, 30°C); Geobacillus stearothermophilus [Nagel 2013]
- 7.2 mM for ethanol (isoenzyme II from leaf); Hordeum vulgare [Mayne 1985]
- 7.3 mM for ethanol (isozyme ADH II, pH 8.5, 25°C); Acetobacter pasteurianus [Chinnawirotpisan 2003]
- 7.4 mM for hexan-1-ol; Scaptodrosophila lebanonensis [Winberg 1986]
- 7.4 mM for NAD+ (isoenzyme beta1,beta1, 0.1 M sodium phosphate buffer, pH 7.5, at 25 °C); Homo sapiens [Burnell 1989]
- 7.4 mM for NADP+ (pH 8.8, 45°C, wild-type enzyme); Pyrococcus furiosus [Solanki 2017]
- 7.43 mM for acetaldehyde (pH 7.0, 30°C); Citrobacter sp. S-77 [Tsuji 2016b]
- 7.49 mM for n-Propanol (33°C, pH 8); Corynebacterium glutamicum R [Kotrbova-Kozak 2007]
- 7.5 mM for (R)-2-butanol; Equus caballus [Adolph 1991]
- 7.5 mM for 3-methylbutan-2-one; Saccharolobus solfataricus [Rella 1987]
- 7.55 mM for ethanol (pH 8, 60°C); Geobacillus thermodenitrificans [Liu 2009]
- 7.72 mM for benzyl alcohol; Methylorubrum extorquens [Koutsompogeras 2006]
- 7.75 mM for ethanol (in 50 mM Tris-HCl, pH 8.0 at 25°C); Saccharomyces cerevisiae [Devi 2009]
- 70 mM for acetaldehyde (mutant enzyme ADH1-1S1108); Zea mays [Osterman 1993]
- 70 mM for NADH (isoenzyme II from leaf); Hordeum vulgare [Mayne 1985]
- 71.98 mM for Butanal (pH 7.0, 30°C); Saccharomyces cerevisiae [Wang 2017]
- 710 mM for NAD+ (isoenzyme beta3,beta3, 0.1 M sodium phospahte buffer, pH 7.5, 25°C); Homo sapiens [Burnell 1989]
- 73 mM for NAD+ (isoenzyme I from leaf); Hordeum vulgare [Mayne 1985]
- 75 mM for 3-Pentanone; Equus caballus [Adolph 1991]
- 76 mM for 2,3-Butanediol (pH 8.8, 45°C, mutant enzyme G211InsC, cofactor: NAD+); Pyrococcus furiosus [Solanki 2017]
- 78 mM for 1-Pentanol (isoenzyme ADH-2, pH 10.0); Rattus norvegicus [Julia 1987]
- 8.1 mM for ethanol (enzyme form ADH-3); Coturnix coturnix [Nussrallah 1989]
- 8.2 mM for benzyl alcohol (mutant W49F/W167Y/V260A, 30°C, pH not specified in the publication); Geobacillus stearothermophilus [Meadows 2014]
- 8.3 mM for NAD+ (mutant W49F/W167Y/V260A, 30°C, pH not specified in the publication); Geobacillus stearothermophilus [Meadows 2014]
- 8.47 mM for (S)-N-benzyl-3-pyrrolidinol (pH 8.0); Magnusiomyces capitatus [Yamada-Onodera 2007]
- 8.5 mM for tetralin-1-ol (65°C, pH 10.5); Sulfolobus acidocaldarius [Pennacchio 2013a]
- 8.56 mM for ethanol (30°C, pH 9.0); Saccharomyces cerevisiae [Kazuoka 2007]
- 8.7 mM for 1-Indanol (65°C, pH 10.5); Sulfolobus acidocaldarius [Pennacchio 2013a]
- 8.7 mM for ethanol; Klebsiella oxytoca [Nosova 1997]
- 8.8 mM for (S)-2-pentanol (mutant enzyme W95L/N249Y, in 0.1 M glycine-NaOH buffer (pH 10.5), at 65°C); Saccharolobus solfataricus [Pennacchio 2009]
- 8.92 mM for ethanol; Drosophila melanogaster [Juan 1981]
- 85 mM for acetaldehyde (wild-type enzyme ADH1-1S); Zea mays [Osterman 1993]
- 86.8 mM for Butan-2,3-diol (pH 8.8, 70°C); Pyrococcus furiosus [Machielsen 2006]
- 88.32 mM for glycolaldehyde (pH 7.0, 30°C); Saccharomyces cerevisiae [Wang 2017]
- 9 mM for ethanol (recombinant allozyme Ile308, pH 7.5, 25°C); Homo sapiens [Stroemberg 2002]
- 9 mM for Isopropanol; Equus caballus [Adolph 1991]
- 9.03 mM for ethanol (10°C, pH 9.0); Saccharomyces cerevisiae [Kazuoka 2007]
- 9.1 mM for (2E)-but-2-en-1-ol (pH 8.0, 55°C); Yokenella sp. [Ying 2014]
- 9.3 mM for cycloheptanol (65°C, pH 8.0); Sulfolobus acidocaldarius [Pennacchio 2010a]
- 9.3 mM for cycloheptanol (pH 8.0, 65°C); Sulfolobus acidocaldarius [Pennacchio 2010a]
- 9.45 mM for 5-hydroxymethylfurfural (mutant S110P/Y295C, pH 6.7, 30°C); Saccharomyces cerevisiae [Laadan 2014]
- 9.6 mM for 2,3-Butanediol (pH 8.8, 45°C, mutant enzyme G211C, cofactor: NADP+); Pyrococcus furiosus [Solanki 2017]
- 9.6 mM for octanal (isozyme ADH3, at 21-23°C); Homo sapiens [Kollock 2008]
- 9.69 mM for methanol; Fragaria x ananassa [Koutsompogeras 2006]
- 9.7 mM for NAD+ (mutant Y25A/W49F/W167Y/V260A, 30°C, pH not specified in the publication); Geobacillus stearothermophilus [Meadows 2014]
- 9.9 mM for 3-Methylcyclohexanol (65°C, pH 8.0); Sulfolobus acidocaldarius [Pennacchio 2010a]
- 90 mM for 2,3-Butanediol (pH 8.8, 45°C, mutant enzyme G211InsA, cofactor: NADP+); Pyrococcus furiosus [Solanki 2017]
- 93.3 mM for butan-2-ol (wilde-type enzyme ADh1); Equus caballus [Weinhold 1995]

References:
[Tong 1988] Tong, W.F.; Lin, S.W. Purification and biochemical properties of rice alcohol dehydrogenase (1988), Bot. Bull. Acad. Sin., 29, 245-253.
[Wagner 1983] Wagner, F.W.; Burger, A.R.; Vallee, B.L. Kinetic properties of human liver alcohol dehydrogenase: oxidation of alcohols by class I isoenzymes (1983), Biochemistry, 22, 1857-1863.
[Ditlow 1984] Ditlow, C.C.; Holmquist, B.; Morelock, M.M.; Vallee, B.L. Physical and enzymatic properties of a class II alcohol dehydrogenase isozyme of human liver: pi-ADH (1984), Biochemistry, 23, 6363-6368.
[Yin 1984] Yin, S.J.; Bosron, W.F.; Magnes, L.J.; Li, T.K. Human liver alcohol dehydrogenase: purification and kinetic characterization of the beta 2 beta 2, beta 2 beta 1, alpha beta 2, and beta 2 gamma 1 Oriental isoenzymes (1984), Biochemistry, 23, 5847-5853.
[Bosron 1983] Bosron, W.F.; Magnes, L.J.; Li, T.K. Kinetic and electrophoretic properties of native and recombined isoenzymes of human liver alcohol dehydrogenase (1983), Biochemistry, 22, 1852-1857.
[Burnell 1989] Burnell, J.C.; Li, T.K.; Bosron, W.F. Purification and steady-state kinetic characterization of human liver beta 3 beta 3 alcohol dehydrogenase (1989), Biochemistry, 28, 6810-6815.
[Dafeldecker 1981a] Dafeldecker, W.P.; Pares, X.; Vallee, B.L.; Bosron, W.F.; Li, T.K. Simian liver alcohol dehydrogenase: isolation and characterization of isoenzymes from Saimiri sciureus (1981), Biochemistry, 20, 856-861.
[Pietruszko 1982] Pietruszko, R. Alcohol dehydrogenase from horse liver, steroid-active SS isoenzyme (1982), Methods Enzymol., 89, 429-435.
[Adolph 1991] Adolph, H.W.; Maurer, P.; Schneider-Bernloehr, H.; Sartorius, C.; Zeppezauer, M. Substrate specificity and stereoselectivity of horse liver alcohol dehydrogenase. Kinetic evaluation of binding and activation parameters controlling the catalytic cycles of unbranched, acyclic secondary alcohols and ketones as substrates of the native and active-site-specific Co(II)-substituted enzyme (1991), Eur. J. Biochem., 201, 615-625.
[Ryzewski 1977] Ryzewski, C.N.; Pietruszko, R. Horse liver alcohol dehydrogenase SS: purification and characterization of the homogenous isoenzyme (1977), Arch. Biochem. Biophys., 183, 73-82.
[Hoshino 1985] Hoshino, T.; Ishigura, I.; Ohta, Y. Rabbit liver alcohol dehydrogenase: purification and properties (1985), J. Biochem., 97, 1163-1172.
[Julia 1987] Julia, P.; Farres, J.; Pares, X. Characterization of three isoenzymes of rat alcohol dehydrogenase. Tissue distribution and physical and enzymatic properties (1987), Eur. J. Biochem., 162, 179-189.
[Bauermeister 1978] Bauermeister, A.; Sargent, J. Purification and properties of an alcohol dehydrogenase from the liver and intestinal caecum of rainbow trout (Salmo gairdnerii) (1978), Biochem. Soc. Trans., 6, 222-224.
[Nussrallah 1989] Nussrallah, B.A.; Dam, R.; Wagner, F.W. Characterization of Coturnix quail liver alcohol dehydrogenase enzymes (1989), Biochemistry, 28, 6245-6251.
[Winberg 1986] Winberg, J.O.; Hovik, R.; McKinley-McKee, J.S.; Juan, E.; Gonzalez-Duarte, R. Biochemical properties of alcohol dehydrogenase from Drosophila lebanonensis (1986), Biochem. J., 235, 481-490.
[Juan 1981] Juan, E.; Gonzalez-Duarte, R. Determination of some biochemical and structural features of alcohol dehydrogenases from Drosophila simulans and Drosophila virilis. Comparison of their properties with the Drosophila melanogaster Adhs enzyme (1981), Biochem. J., 195, 61-69.
[Rella 1987] Rella, R.; Raia, C.A.; Pensa, M.; Pisani, F.M.; Gambacorta, A.; de Rosa, M.; Rossi, M. A novel archaebacterial NAD+-dependent alcohol dehydrogenase. Purification and properties (1987), Eur. J. Biochem., 167, 475-479.
[Kinoshita 1985] Kinoshita, S.; Kakizono, T.; Kadota, K.; Das, K.; Taguchi, H. Purification of two alcohol dehydrogenases from Zymomonas mobilis and their properties (1985), Appl. Microbiol. Biotechnol., 22, 249-254.
[Liang 1990] Liang, Z.Q.; Hayase, F.; Nishimura, T.; Kato, H. Purification and characterization of NAD-dependent alcohol dehydrogenase and NADH-dependent 2-oxoaldehyde reductase from parsley (1990), Agric. Biol. Chem., 54, 1717-1719.
[Stiborova 1979] Stiborova, M.; Leblova, S. Kinetics of the reaction catalysed by rape alcohol dehydrogenase (1979), Phytochemistry, 18, 23-24.
[Mayne 1985] Mayne, M.G.; Lea, P.J. Properties of three sets of isoenzymes of alcohol dehydrogenase isolated from barley (Hordeum vulgare) (1985), Phytochemistry, 24, 1433-1438.
[Creaser 1985] Creaser, E.H.; Porter, R.L.; Britt, K.A.; Pateman, J.A.; Doy, C.H. Purification and preliminary characterization of alcohol dehydrogenase from Aspergillus nidulans (1985), Biochem. J., 225, 449-454.
[Rudge 1986] Rudge, J.; Bickerstaff, G.F. Purification and properties of an alcohol dehydrogenase from Sporotrichum pulverulentum (1986), Enzyme Microb. Technol., 8, 120-124.
[Indrati 1992] Indrati, R.; Ohita, Y. Purification and properties of alcohol dehydrogenase from a mutant strain of Candida guilliermondii (1992), Can. J. Microbiol., 38, 953-957.
[Weinhold 1995] Weinhold, E.G.; Benner, S.A. Engineering yeast alcohol dehydrogenase. Replacing Trp54 by Leu broadens substrate specificity (1995), Protein Eng., 8, 457-461.
[Keung 1996] Keung, W.M. Isolation and characterization of three alcohol dehydrogenase isozymes from Syrian golden hamster (1996), Alcohol. Clin. Exp. Res., 20, 213-220.
[Osterman 1993] Osterman, J.C.; Chiang, Y.; Markwell, J. Characterization of mutation-induced changes in the maize (Zea mays L.) ADH1-1S1108 alcohol dehydrogenase (1993), Biochem. Genet., 31, 497-506.
[Hensgens 1993] Hensgens, C.M.H.; Vonck, J.; van Beeumen, J.; Bruggen, E.F.J.; Hansen, T.A. Purification and characterization of an oxygen-labile, NAD-dependent alcohol dehydrogenase from Desulfovibrio gigas (1993), J. Bacteriol., 175, 2859-2863.
[Persson 1993] Persson, B.; Bergman, T.; Keung, W.M.; Waldenstroem, U.; Holmquist, B.; Vallee, B.L.; Joernvall, H. Basic features of class-I alcohol dehydrogenase variable and constant segments coordinated by inter-class and intra-class variabvility. Conclusions from characterization of the alligator enzyme (1993), Eur. J. Biochem., 216, 49-56.
[Chinnawirotpisan 2003] Chinnawirotpisan, P.; Matsushita, K.; Toyama, H.; Adachi, O.; Limtong, S.; Theeragool, G. Purification and characterization of two NAD-dependent alcohol dehydrogenases (ADHs) induced in the quinoprotein ADH-deficient mutant of Acetobacter pasteurianus SKU1108 (2003), Biosci. Biotechnol. Biochem., 67, 958-965.
[Stroemberg 2002] Stroemberg, P.; Svensson, S.; Hedberg, J.J.; Nordling, E.; Hoog, J.O. Identification and characterisation of two allelic forms of human alcohol dehydrogenase 2 (2002), Cell. Mol. Life Sci., 59, 552-559.
[Vanni 2002] Vanni, A.; Anfossi, L.; Pessione, E.; Giovannoli, C. Catalytic and spectroscopic characterisation of a copper-substituted alcohol dehydrogenase from yeast (2002), Int. J. Biol. Macromol., 30, 41-45.
[Shim 2003] Shim, E.J.; Jeon, S.H.; Kong, K.H. Overexpression, purification, and biochemical characterization of the thermostable NAD-dependent alcohol dehydrogenase from Bacillus stearothermophilus (2003), J. Microbiol. Biotechnol., 13, 738-744.
[Nosova 1997] Nosova, T.; Jousimies-Somer, H.; Kaihovaara, P.; Jokelainen, K.; Heine, R.; Salaspuro, M. Characteristics of alcohol dehydrogenases of certain aerobic bacteria representing human colonic flora (1997), Alcohol. Clin. Exp. Res., 21, 489-494.
[Inoue 2005] Inoue, K.; Makino, Y.; Itoh, N. Purification and characterization of a novel alcohol dehydrogenase from Leifsonia sp. strain S749: a promising biocatalyst for an asymmetric hydrogen transfer bioreduction (2005), Appl. Environ. Microbiol., 71, 3633-3641.
[Machielsen 2006] Machielsen, R.; Uria, A.R.; Kengen, S.W.; van der Oost, J. Production and characterization of a thermostable alcohol dehydrogenase that belongs to the aldo-keto reductase uperfamily (2006), Appl. Environ. Microbiol., 72, 233-238.
[Kazuoka 2007] Kazuoka, T.; Oikawa, T.; Muraoka, I.; Kuroda, S.; Soda, K. A cold-active and thermostable alcohol dehydrogenase of a psychrotorelant from Antarctic seawater, Flavobacterium frigidimaris KUC-1 (2007), Extremophiles, 11, 257-267.
[Koutsompogeras 2006] Koutsompogeras, P.; Kyriacou, A.; Zabetakis, I. Characterizing NAD-dependent alcohol dehydrogenase enzymes of Methylobacterium extorquens and strawberry (Fragaria x ananassa cv. Elsanta) (2006), J. Agric. Food Chem., 54, 235-242.
[Raia 1996] Raia, C.A.; Caruso, C.; Marino, M.; Vespa, N.; Rossi, M. Activation of Sulfolobus solfataricus alcohol dehydrogenase by modification of cysteine residue 38 with iodoacetic acid (1996), Biochemistry, 35, 638-647.
[Pennacchio 2008] Pennacchio, A.; Pucci, B.; Secundo, F.; La Cara, F.; Rossi, M.; Raia, C.A. Purification and characterization of a novel recombinant highly enantioselective short-chain NAD(H)-dependent alcohol dehydrogenase from Thermus thermophilus (2008), Appl. Environ. Microbiol., 74, 3949-3958.
[Kotrbova-Kozak 2007] Kotrbova-Kozak, A.; Kotrba, P.; Inui, M.; Sajdok, J.; Yukawa, H. Transcriptionally regulated adhA gene encodes alcohol dehydrogenase required for ethanol and n-propanol utilization in Corynebacterium glutamicum R (2007), Appl. Microbiol. Biotechnol., 76, 1347-1356.
[Li 2008] Li, G.Y.; Huang, K.L.; Jiang, Y.R.; Yang, D.L.; Ding, P. Preparation and characterization of Saccharomyces cerevisiae alcohol dehydrogenase immobilized on magnetic nanoparticles (2008), Int. J. Biol. Macromol., 42, 405-412.
[Yamada-Onodera 2007] Yamada-Onodera, K.; Fukui, M.; Tani, Y. Purification and characterization of alcohol dehydrogenase reducing N-benzyl-3-pyrrolidinone from Geotrichum capitatum (2007), J. Biosci. Bioeng., 103, 174-178.
[Abuin 2008] Abuin, E.; Lissi, E.; Leon, L. Kinetics of ethanol oxidation catalyzed by yeast alcohol dehydrogenase in aqueous solutions of sodium dodecylsulfate (2008), Protein J., 27, 247-252.
[Hoellrigl 2008] Hoellrigl, V.; Hollmann, F.; Kleeb, A.C.; Buehler, K.; Schmid, A. TADH, the thermostable alcohol dehydrogenase from Thermus sp. ATN1: a versatile new biocatalyst for organic synthesis (2008), Appl. Microbiol. Biotechnol., 81, 263-273.
[Pal 2009] Pal, S.; Park, D.H.; Plapp, B.V. Activity of yeast alcohol dehydrogenases on benzyl alcohols and benzaldehydes: characterization of ADH1 from Saccharomyces carlsbergensis and transition state analysis (2009), Chem. Biol. Interact., 178, 16-23.
[Pennacchio 2009] Pennacchio, A.; Esposito, L.; Zagari, A.; Rossi, M.; Raia, C.A. Role of Tryptophan 95 in substrate specificity and structural stability of Sulfolobus solfataricus alcohol dehydrogenase (2009), Extremophiles, 13, 751-761.
[Devi 2009] Devi, P.G.; Chakraborty, P.K.; Dasgupta, D. Inhibition of a Zn(II)-containing enzyme, alcohol dehydrogenase, by anticancer antibiotics, mithramycin and chromomycin A3 (2009), J. Biol. Inorg. Chem., 14, 347-359.
[Palma-Gutierrez 2008] Palma-Gutierrez, H.; Rodriguez-Zavala, J.; Jasso-Chavez, R.; Moreno-Sanchez, R.; Saavedra, E. Gene cloning and biochemical characterization of an alcohol dehydrogenase from Euglena gracilis (2008), J. Eukaryot. Microbiol., 55, 554-561.
[Marino-Marmolejo 2009] Marino-Marmolejo, E.N.; De Leon-Rodriguez, A.; de la Rosa, A.P.; Santos, L. Heterologous expression and characterization of an alcohol dehydrogenase from the archeon Thermoplasma acidophilum (2009), Mol. Biotechnol., 42, 61-67.
[Kollock 2008] Kollock, R.; Frank, H.; Seidel, A.; Meinl, W.; Glatt, H. Oxidation of alcohols and reduction of aldehydes derived from methyl- and dimethylpyrenes by cDNA-expressed human alcohol dehydrogenases (2008), Toxicology, 245, 65-75.
[Pennacchio 2013a] Pennacchio, A.; Sannino, V.; Sorrentino, G.; Rossi, M.; Raia, C.A.; Esposito, L. Biochemical and structural characterization of recombinant short-chain NAD(H)-dependent dehydrogenase/reductase from Sulfolobus acidocaldarius highly enantioselective on diaryl diketone benzil (2013), Appl. Microbiol. Biotechnol., 97, 3949-3964.
[Pennacchio 2010a] Pennacchio, A.; Giordano, A.; Pucci, B.; Rossi, M.; Raia, C.A. Biochemical characterization of a recombinant short-chain NAD(H)-dependent dehydrogenase/reductase from Sulfolobus acidocaldarius (2010), Extremophiles, 14, 193-204.
[Zhou 2013] Zhou, S.; Zhang, S.C.; Lai, D.Y.; Zhang, S.L.; Chen, Z.M. Biocatalytic characterization of a short-chain alcohol dehydrogenase with broad substrate specificity from thermophilic Carboxydothermus hydrogenoformans (2013), Biotechnol. Lett., 35, 359-365.
[Pennacchio 2013b] Pennacchio, A.; Rossi, M.; Raia, C.A. Synthesis of cinnamyl alcohol from cinnamaldehyde with Bacillus stearothermophilus alcohol dehydrogenase as the isolated enzyme and in recombinant E. coli cells (2013), Appl. Biochem. Biotechnol., 170, 1482-1490.
[Timpson 2012] Timpson, L.M.; Liliensiek, A.K.; Alsafadi, D.; Cassidy, J.; Sharkeym M.A.; Liddell, S.; Allers, T.; Paradisi, F. A comparison of two novel alcohol dehydrogenase enzymes (ADH1 and ADH2) from the extreme halophile Haloferax volcanii (2012), Appl. Microbiol. Biotechnol., 97, 195-203.
[Hirakawa 2004] Hirakawa, H.; Kamiya, N.; Kawarabayashi, Y.; Nagamune, T. Properties of an alcohol dehydrogenase from the hyperthermophilic archaeon Aeropyrum pernix K1 (2004), J. Biosci. Bioeng., 97, 202-206.
[Extance 2013] Extance, J.; Crennell, S.J.; Eley, K.; Cripps, R.; Hough, D.W.; Danson, M.J. Structure of a bifunctional alcohol dehydrogenase involved in bioethanol generation in Geobacillus thermoglucosidasius (2013), Acta Crystallogr. Sect. D, 69, 2104-2115.
[Wu 2013] Wu, X.; Zhang, C.; Orita, I.; Imanaka, T.; Fukui, T.; Xing, X.H. Thermostable alcohol dehydrogenase from Thermococcus kodakarensis KOD1 for enantioselective bioconversion of aromatic secondary alcohols (2013), Appl. Environ. Microbiol., 79, 2209-2217.
[Ying 2014] Ying, X.; Wang, Y.; Xiong, B.; Wu, T.; Xie, L.; Yu, M.; Wang, Z. Characterization of an allylic/benzyl alcohol dehydrogenase from Yokenella sp. strain WZY002, an organism potentially useful for the synthesis of alpha,beta-unsaturated alcohols from allylic aldehydes and ketones (2014), Appl. Environ. Microbiol., 80, 2399-2409.
[Liang 2014] Liang, J.J.; Zhang, M.L.; Ding, M.; Mai, Z.M.; Wu, S.X.; Du, Y.; Feng, J.X. Alcohol dehydrogenases from Kluyveromyces marxianus: heterologous expression in Escherichia coli and biochemical characterization (2014), BMC Biotechnol., 14, 45.
[Meadows 2014] Meadows, C.W.; Tsang, J.E.; Klinman, J.P. Picosecond-resolved fluorescence studies of substrate and cofactor-binding domain mutants in a thermophilic alcohol dehydrogenase uncover an extended network of communication (2014), J. Am. Chem. Soc., 136, 14821-14833.
[Nagel 2013] Nagel, Z.D.; Cun, S.; Klinman, J.P. Identification of a long-range protein network that modulates active site dynamics in extremophilic alcohol dehydrogenases (2013), J. Biol. Chem., 288, 14087-14097.
[Takeda 2014] Takeda, M.; Anamizu, S.; Motomatsu, S.; Chen, X.; Thapa Chhetri, R. Identification and characterization of a mycobacterial NAD+-dependent alcohol dehydrogenase with superior reduction of diacetyl to (S)-acetoin (2014), Biosci. Biotechnol. Biochem., 78, 1879-1886.
[Tsuji 2016a] Tsuji, K.; Yoon, K.S.; Ogo, S. Biochemical characterization of a bifunctional acetaldehyde-alcohol dehydrogenase purified from a facultative anaerobic bacterium Citrobacter sp. S-77 (2016), J. Biosci. Bioeng., 121, 253-258.
[Laadan 2014] Laadan, B.; Wallace-Salinas, V.; Carlsson, A.J.; Almeida, J.R.; Radstroem, P.; Gorwa-Grauslund, M.F. Furaldehyde substrate specificity and kinetics of Saccharomyces cerevisiae alcohol dehydrogenase 1 variants (2014), Microb. Cell Fact., 13, 112.
[Cheng 2013] Cheng, F.; Hu, T.; An, Y.; Huang, J.; Xu, Y. Purification and enzymatic characterization of alcohol dehydrogenase from Arabidopsis thaliana (2013), Protein Expr. Purif., 90, 74-77.
[Wang 2017] Wang, H.; Xiao, D.; Zhou, C.; Wang, L.; Wu, L.; Lu, Y.; Xiang, Q.; Zhao, K.; Li, X.; Ma, M. YLL056C from Saccharomyces cerevisiae encodes a novel protein with aldehyde reductase activity (2017), Appl. Microbiol. Biotechnol., 101, 4507-4520.
[Tsuji 2016b] Tsuji, K.; Yoon, K.S.; Ogo, S. Biochemical characterization of a bifunctional acetaldehyde-alcohol dehydrogenase purified from a facultative anaerobic bacterium Citrobacter sp. S-77 (2016), J. Biosci. Bioeng., 121, 253-258 .
[Campbell 2010] Campbell, E.; Wheeldon, I.; Banta, S. Broadening the cofactor specificity of a thermostable alcohol dehydrogenase using rational protein design introduces novel kinetic transient behavior (2010), Biotechnol. Bioeng., 107, 763-774 .
[Beer 2018] Beer, B.; Pick, A.; Doering, M.; Lommes, P.; Sieber, V. Substrate scope of a dehydrogenase from Sphingomonas species A1 and its potential application in the synthesis of rare sugars and sugar derivatives (2018), Microb. Biotechnol., 11, 747-758 .
[Solanki 2017] Solanki, K.; Abdallah, W.; Banta, S. Engineering the cofactor specificity of an alcohol dehydrogenase via single mutations or insertions distal to the 2'-phosphate group of NADP(H) (2017), Protein Eng. Des. Sel., 30, 373-380 .
[Huang 2018] Huang, L.; Sayoga, G.; Hollmann, F.; Kara, S. Horse liver alcohol dehydrogenase-catalyzed oxidative lactamization of amino alcohols (2018), ACS Catal., 8, 8680-8684 .
[Guo 2019] Guo, X.; Feng, Y.; Wang, X.; Liu, Y.; Liu, W.; Li, Q.; Wang, J.; Xue, S.; Zhao, Z.K. Characterization of the substrate scope of an alcohol dehydrogenase commonly used as methanol dehydrogenase (2019), Bioorg. Med. Chem. Lett., 29, 1446-1449 .
[Liu 2009] Liu, X.; Dong, Y.; Zhang, J.; Zhang, A.; Wang, L.; Feng, L. Two novel metal-independent long-chain alkyl alcohol dehydrogenases from Geobacillus thermodenitrificans NG80-2 (2009), Microbiology, 155, 2078-2085 .